Pathway figure: 5-hydroxymethylcytosine profiles in circulating cell-free DNA associate with disease burden in children with neuroblastoma
Paper: 5-hydroxymethylcytosine profiles in circulating cell-free DNA associate with disease burden in children with neuroblastoma. Mark A. Applebaum, et al. Clin Cancer Res. ;26(6):1309-1317. PMC7073281, Figure 5:
Text mining of the figure suggests these Homo sapiens genes: CXCL1, CXCL2, CXCL10, CXCL9, CXCL6, CXCL11, CXCL5, CXCL14, CXCL3, CXCL8, PF4, PPBP, CXCL12, CXCL13, JAK2

Caption: Each node represents an MSigDB pathway with FDR < 0.01. Pathways enriched in patients with clinically detectable disease are shown in red and those from those without detectable disease in blue. Edge similarity cutoff of 0.375.
